VPS501 (SGD:S000001786)
Organism: Saccharomyces cerevisiae S288C
Type: Gene Ontology causal activity model

Annotated activities:
- VPS501 has phosphatidylinositol-3-phosphate binding [PMID 11557775]
Other statements:
- VPS501 (located in cytoplasm) [PMID 14562095]